GAL11 (SGD:S000005411)
GO-CAM causal activity model. Organism: Saccharomyces cerevisiae S288C.

Annotated activities:
- GAL11 has RNA polymerase II-specific DNA-binding transcription factor binding [PMID 20308326]
- GAL11 has TFIIE-class transcription factor complex binding [PMID 8790357]
- GAL11 has TFIIH-class transcription factor complex binding [PMID 10973956]
- GAL11 acts in positive regulation of transcription by RNA polymerase II [PMID 8187178]
- GAL11 acts in regulation of establishment of protein localization to chromosome (part of cellular response to heat; input RPO21) [PMID 23447536]
- GAL11 acts in regulation of establishment of protein localization to chromosome (part of cellular response to heat; input core mediator complex) [PMID 23447536]
- GAL11 acts in RNA polymerase II preinitiation complex assembly [PMID 12482986]
- GAL11 acts in positive regulation of invasive growth in response to glucose limitation [PMID 18202364]
- GAL11 acts in negative regulation of transcription by RNA polymerase II [PMID 11470794]
- GAL11 has transcription coactivator activity [PMID 8378310]
Other statements:
- GAL11 (part of core mediator complex) [PMID 9891034]